Gal-Gal-Xyl-Proteins (cpd27131) in ModelSEED biochemistry

formula C20H34NO16R2, charge 1; SMILES *[NH2+][C@@H](CO[C@@H]1OC[C@@H](O[C@@H]2O[C@H](CO)[C@H](O)[C@H](O[C@@H]3O[C@H](CO)[C@H](O)[C@H](O)[C@H]3O)[C@H]2O)[C@H](O)[C@H]1O)C(*)=O

Synonyms: 3-beta-D-galactosyl-4-beta-D-galactosyl-O-beta-D-xylosyl-[core protein]; 3-beta-D-galactosyl-4-beta-D-galactosyl-O-beta-D-xylosyl-[protein]; O(3)-(beta-D-Gal-(1->3)-beta-D-Gal-(1->4)-beta-D-Xyl)-L-Ser residue; O(3)-(beta-D-galactosyl-(1->3)-beta-D-galactosyl-(1->4)-beta-D-xylosyl)-L-serine residue; a 3-O-[beta-D-galactosyl-(1->3)-beta-D-galactosyl-(1->4)-beta-D-xylosyl]-L-seryl-[protein]; beta-D-galactosyl-(1->3)-beta-D-galactosyl-(1->4)-beta-D-xylosyl-[core protein]; beta-D-galactosyl-(1->3)-beta-D-galactosyl-(1->4)-beta-D-xylosyl-[proteoglycan]

MetaCyc Gal-Gal-Xyl-Proteins; ChEBI 132090

Formed in:
- UDP-galactose + CPD-8202 <=> UDP + H+ + Gal-Gal-Xyl-Proteins (rxn17513, EC 2.4.1.134)
- CPD-8202 + UDP-D-galactopyranose <=> UDP + H+ + Gal-Gal-Xyl-Proteins (rxn46985, EC 2.4.1.134)
Consumed in:
- UDPglucuronate + Gal-Gal-Xyl-Proteins <=> UDP + H+ + GlcA-Gal-Gal-Xyl-Proteins (rxn17515, EC 2.4.1.135)
- UDPglucuronate + Gal-Gal-Xyl-Proteins <=> UDP + H+ (rxn43956, EC 2.4.1.135)